Pathway: L-proline biosynthesis
Organism: Vibrio cholerae serotype O1 (strain ATCC 39541 / Classical Ogawa 395 / O395)

Class: Amino-acid biosynthesis

Sub-pathway: L-glutamate 5-semialdehyde from L-glutamate
Step 2 of 2: Gamma-glutamyl phosphate reductase, gene proA (VC0395_A1863), UniProt A5F602, EC 1.2.1.41
  L-glutamate 5-semialdehyde + phosphate + NADP(+) = L-glutamyl 5-phosphate + NADPH + H(+) [RHEA:19541]
  Location: Cytoplasm
  Function: Catalyzes the NADPH-dependent reduction of L-glutamate 5-phosphate into L-glutamate 5-semialdehyde and phosphate. The product spontaneously undergoes cyclization to form 1-pyrroline-5-carboxylate.
  Evidence for the pathway: by sequence model
